Phenylenediamine
KEGG compound C02454
Also called: m-Phenylenediamine; Diaminobenzene; m-Diaminobenzene; Benzenediamine; 1,3-Benzenediamine; meta-Phenylenediamine

Properties
- Formula: C6H8N2
- Exact mass: 108.0687
- Mol weight: 108.14

Comment
- o-Phenylenediamine
- p-Phenylenediamine

Cross-references
- CAS: 25265-76-3 108-45-2
- PubChem: 5474
- NIKKAJI: J369G J600.168H
